VIPR2 (Homo sapiens): relations recorded in Comparative Toxicogenomics Database
This database curates links between chemicals and genes. Its gene-to-gene pairs are inferred by rule, often only because both genes are linked to the same chemical, so the cited papers may not show a direct effect.

VIPR2 catalyses a step that precedes the step catalysed by CGA [PMID 7733904, 23071612]; CGB3 [PMID 7733904, 19541795]; CGB5 [PMID 7733904, 19541795]; CGB8 [PMID 7733904, 19541795]; LHB [PMID 7733904, 23071612].
VIPR2 changes the state of ARRB2 [PMID 7733904, 25191754]; CARM1 [PMID 7733904, 20360387]; DISC1 [PMID 7733904, 16293762]; ESR1 [PMID 7733904, 20360387]; GLP1R [PMID 7733904, 25191754]; GRK2 [PMID 7733904, 25191754]; HRH2 [PMID 7733904]; INHBA [PMID 7733904, 20074812]; PDE4B [PMID 7733904, 16293762]; PRL [PMID 7733904, 20074812]; PTK2 [PMID 7733904, 12826277]; RAP1B [PMID 7733904, 21693435]; TFF1 [PMID 7733904, 20360387].
VIPR2 controls production of 3',5'-cyclic AMP [PMID 7733904].
VIPR2 is affected by 17beta-estradiol [PMID 31614463]; Aflatoxin B2 alpha [PMID 30157460]; Zinc deficiency [PMID 16979875]; aflatoxin B1 [PMID 27153756, 30157460]; amisulpride [PMID 27900577]; benzo[a]pyrene [PMID 27901495]; benzo[e]pyrene [PMID 30157460]; bisphenol A [PMID 20678512, 30245210, 31601247]; doxorubicin [PMID 29803840]; ethanol [PMID 23378141]; folic acid [PMID 23378141]; haloperidol [PMID 27900577]; methapyrilene [PMID 30157460]; olanzapine [PMID 27900577]; paracetamol [PMID 26690555]; phorbol 13-acetate 12-myristate [PMID 16979875]; sulforaphane [PMID 30529165, 31838189]; thapsigargin [PMID 22378314]; tunicamycin [PMID 22378314]; valproic acid [PMID 25979313, 29154799].
VIPR2 is in a complex with ADCYAP1; VIP.